Organism: Burkholderia sp. 383
Source: RegPrecise 3
Regulator type: Transcription factor
Size: 1 genes in 1 operons
Method: comparative genomics reconstruction; positions are relative to the first gene's start codon

Regulated operons:
Operon COG697
  Site: AACTGTACGGC-(7)-CCAGTACAGTT-(6)-AATTGTATTGG at -116 (score 16.8)
  COG697 (Bcep18194_B0829): Permease of the drug/metabolite transporter (DMT) superfamily, COG697(RhaT)

Regulon: Bamb_4265 regulon
Regulator family: GntR/MocR
Regulator locus tag: Bcep18194_B0828
Regulog: Bamb_4265 - Burkholderia
